Curated chemical-gene interactions, Comparative Toxicogenomics Database
Organism: Mus musculus

Interactions in context:
- the compound inhibits the reaction [Nicotine results in increased activity of CHGA promoter] (PMID 12799369)
- the compound inhibits the reaction [Reserpine results in increased activity of CHGA promoter] (PMID 12799369)

Effects on cell and tissue processes:
- the compound affects regulation of blood pressure, in Blood Vessels (PMID 28842438)
- [Diethylhexyl Phthalate affects the susceptibility to the compound] which affects regulation of blood pressure, in Blood Vessels (PMID 28842438)
- the compound results in increased vasodilation, in Blood Vessels (PMID 28842438)

Compound: Chlorisondamine (MeSH D002714)
